Snurf (MGI:MGI:1891236)
GO-CAM causal activity model. Organism: Mus musculus.

Annotated activities:
- Snurf has ATPase binding; input Rad54l2 [physical interaction: PMID 12058073]
Other statements:
- Snurf (located in nucleus) [direct assay: PMID 10318933]